Pathway figure: Schematic diagram of NAD+ biosynthesis and salvage in yeast cells
Paper: Nicotinamide Clearance by Pnc1 Directly Regulates Sir2-Mediated Silencing and Longevity. Christopher M. Gallo, et al. Mol Cell Biol. 2004 Feb;24(3):1301-1312. PMC321434, F1
Possible Homo sapiens genes, matched automatically to the figure's text: SLC25A33, SLC17A1, TYRP1

Caption: Schematic diagram of NAD+ biosynthesis and salvage in yeast cells. The de novo synthesis pathway starts with tryptophan (Trp) and is converted to NaMN by the BNA1 through BNA6 gene products. NaMN is then converted to deamido-NAD (NaAD) by the nicotinic acid/NAM mononucleotide adenylyltransferases NMA1 and NMA2. NaAD is then converted to NAD+ by NAD+ synthetase (QNS1). If NAD+ is hydrolyzed into NAM and o-acetyl-ADP ribose (not shown) by Sir2 or an NAD glycohydrolase, then the NAD+ salvage pathway converts NAM back into NaMN for reentry to the biosynthesis pathway. The PNC1 gene product is a nicotinamidase that converts NAM to nicotinic acid (Na), which is then converted to NaMN by the nicotinic acid phosphoribosyltransferase, Npt1. Nicotinic acid can also be imported to the cell by the Tna1 nicotinic acid permease. It is at present unclear how NAM is imported into the cell.
